cyhalothrin
organism not stated, Comparative Toxicogenomics Database, MeSH C037304

Cyhalothrin results in decreased activity of protein:
- THRB (PMID 20410157)
